2,6-dichloro-(1,4)benzoquinone
Mus musculus, Comparative Toxicogenomics Database, MeSH C582717

2,6-dichloro-(1,4)benzoquinone results in increased expression of mRNA:
- Casp3, Casp9, Il1b, Nfkb1 (PMID 36787874)

2,6-dichloro-(1,4)benzoquinone results in increased activity of protein:
- Cat (PMID 36787874)

2,6-dichloro-(1,4)benzoquinone results in increased expression of protein:
- Nos2 (PMID 36787874)

Effects on cell and tissue processes:
- 2,6-dichloro-(1,4)benzoquinone affects creatinine metabolic process, in Serum (PMID 36787874)
- [2,6-dichloro-(1,4)benzoquinone affects creatinine metabolic process] which results in decreased abundance of Creatinine, in Serum (PMID 36787874)
- 2,6-dichloro-(1,4)benzoquinone results in increased detection of oxidative stress, in Kidney (PMID 36787874)
- 2,6-dichloro-(1,4)benzoquinone results in increased leukocyte migration involved in inflammatory response, in Kidney (PMID 36787874)
- 2,6-dichloro-(1,4)benzoquinone results in increased superoxide dismutase activity, in Kidney (PMID 36787874)
